Curated chemical-gene interactions, Comparative Toxicogenomics Database
Organism: Gallus gallus

The compound results in increased activity of protein:
- SORD (PMID 26177929)

Interactions in context:
- the compound binds to and results in decreased activity of FASN protein (PMID 24341420)

Compound: Plant Extracts (MeSH D010936)
